Candidate Homo sapiens genes, from OCR of the figure and alias matching: IL6, CXCL8, 100187907, IMPACT

Caption: Regulation of innate and adaptive immunity by hypoxia and HIF signaling pathway.
Paper: Hypoxia, Metabolism and Immune Cell Function. Ewelina Krzywinska, et al. Biomedicines. 2018 Jun;6(2):56. PMC6027519, F2
Pathway figure: Regulation of innate and adaptive immunity by hypoxia and HIF signaling pathway
